Colchicoside
KEGG compound C17963

Properties
  Formula: C27H33NO11
  Exact mass: 547.2054
  Mol weight: 547.551

Cross-references
  CAS: 477-29-2
  PubChem: 96024183
  ChEBI: 81415
  NIKKAJI: J120.901I
